PTC1 (SGD:S000002164)
GO-CAM causal activity model. Organism: Saccharomyces cerevisiae S288C.

Annotated activities:
- PTC1 has MAP kinase serine/threonine phosphatase activity; input HOG1 [PMID 11113180]
- PTC1 acts in tRNA splicing, via endonucleolytic cleavage and ligation [PMID 8196609]
- PTC1 acts in negative regulation of MAPK cascade (part of fungal-type cell wall organization or biogenesis; input SLT2) [PMID 26546002]
- PTC1 acts in mitochondrion inheritance [PMID 9529388]
- PTC1 acts in pheromone response MAPK cascade [PMID 20400943]
- PTC1 has protein binding; input NBP2; input PBS2 [PMID 14685261]
- PTC1 has protein serine/threonine phosphatase activity [PMID 10580002]
- PTC1 has protein serine/threonine phosphatase activity; input MKK1 [PMID 26546002]
Other statements:
- PTC1 (located in cytoplasm) [PMID 11113180]
- PTC1 (located in nucleus) [PMID 11113180]